microRNA: hsa-miR-23a-5p
Species: Mus musculus
Database: miRTarBase
Content: experimentally tested microRNA to target interactions; genes are those of the organism named

Weak evidence from HITS-CLIP聽, PMID 24038734 (1):
Tmem127
